(S)-3-hydroxytetradecanoyl-CoA (cpd26436) in ModelSEED biochemistry

formula C35H58N7O18P3S, charge -4, mass 993.0; SMILES CCCCCCCCCCC[C@H](O)CC(=O)SCCNC(=O)CCNC(=O)[C@H](O)C(C)(C)COP(=O)([O-])OP(=O)([O-])OC[C@H]1O[C@@H](n2cnc3c(N)ncnc32)[C@H](O)[C@@H]1OP(=O)([O-])[O-]; InChIKey OXBHKMHNDGRDCZ-STLSENOWSA-J

MetaCyc CPD0-2171; BiGG 3htdcoa

Consumed in:
- NAD + (S)-3-hydroxytetradecanoyl-CoA <=> NADH + H+ + 3-Oxotetradecanoyl-CoA (rxn16868)
- (S)-3-hydroxytetradecanoyl-CoA <=> H2O + (2E)-Tetradecenoyl-CoA (rxn43212)